Induction of short- and long-term tolerance by HLA-G
HLA-G as a Tolerogenic Molecule in Transplantation and Pregnancy. Vera Rebmann, et al. J Immunol Res. 2014;2014:297073. PMC4131093, F1

Induction of short- and long-term tolerance by HLA-G. Short-term tolerance will be achieved by HLA-G via interaction of allograft derived monomeric or dimeric β2-associated HLA-G1 and HLA-G5 molecules with the ILT2 receptor on T, NK, and B cells resulting in the inhibition of cytotoxicity, proliferation, or antibody production. Short-term tolerance can be indirectly induced by HLA-G via the presentation of HLA-G specific leader peptide through HLA-E and its interaction with the cognate inhibitory receptor heterodimer CD94 and NKG2A on T and NK cells subsets. The interaction of HLA-G5 with CD8 coreceptor on certain T and NK cell population leads to the deletion of these cells. Long-term tolerance will be achieved by the induction of different types of regulatory T (Treg) cells. Allospecific Treg (Tr1) will be generated by so-called DC-10 cells expressing ILT2, 3, 4 receptors together with β2-free or -associated HLA-G1 via a ILT4/HLA-G pathway. Suppressor T cells expressing low CD4 or CD8 coreceptors are induced in the presence of HLA-G5 molecules together with IL-10 or HLA-G positive antigen presenting cells. The interaction of non-β2-associated HLA-G5 dimers or HLA-G1 tetramers with ILT4 antigen presenting cells results in the induction of tolerogenic DC, which favours the induction of Tregs.
